Pathway: L-tryptophan biosynthesis
Organism: Solibacter usitatus (strain Ellin6076)

Class: Amino-acid biosynthesis

Sub-pathway: L-tryptophan from chorismate
Step 2 of 5: Anthranilate phosphoribosyltransferase, gene trpD (Acid_3379), UniProt Q021N5, EC 2.4.2.18
  N-(5-phospho-beta-D-ribosyl)anthranilate + diphosphate = 5-phospho-alpha-D-ribose 1-diphosphate + anthranilate [RHEA:11768]
  Cofactors: Mg(2+)
  Function: Catalyzes the transfer of the phosphoribosyl group of 5-phosphorylribose-1-pyrophosphate (PRPP) to anthranilate to yield N-(5'-phosphoribosyl)-anthranilate (PRA).
  Evidence for the pathway: by sequence model
Step 3 of 5: N-(5'-phosphoribosyl)anthranilate isomerase, gene trpF (Acid_7889), UniProt Q01NI7, EC 5.3.1.24
  N-(5-phospho-beta-D-ribosyl)anthranilate = 1-(2-carboxyphenylamino)-1-deoxy-D-ribulose 5-phosphate [RHEA:21540]
  Evidence for the pathway: by sequence model
Step 5 of 5: Tryptophan synthase alpha chain, gene trpA (Acid_7887), UniProt Q01NI9, EC 4.2.1.20
  (1S,2R)-1-C-(indol-3-yl)glycerol 3-phosphate + L-serine = D-glyceraldehyde 3-phosphate + L-tryptophan + H2O [RHEA:10532]
  Evidence for the pathway: by sequence model
